Type: synthetic organic

Targets:
cell division cycle 7 [CDC7] (inhibitor, inhibition; pIC50 8.2; human; PMID 24793884)
cyclin dependent kinase 18 [CDK18] (inhibitor, inhibition; human; PMID 24793884)

Ligand: compound 77 [PMID: 24793884]